Bcas1 (MGI:MGI:1924210)
GO-CAM causal activity model. Organism: Mus musculus.

Annotated activities:
- Bcas1 has protein homodimerization activity [sequence orthology: PMID 14567997]
Other statements:
- Bcas1 (located in cytosol) [sequence orthology: PMID 14567997]